Dvl2 (MGI:MGI:106613)
Organism: Mus musculus
Type: Gene Ontology causal activity model

Annotated activities:
- Dvl2 acts causally upstream of or within segment specification [mutant phenotype: PMID 12421720]
- Dvl2 acts causally upstream of or within canonical Wnt signaling pathway [genetic interaction: PMID 17606995]
- Dvl2 acts in canonical Wnt signaling pathway (occurs in tail somite) [mutant phenotype: PMID 19008950]
- Dvl2 acts causally upstream of or within convergent extension involved in neural plate elongation [genetic interaction, mutant phenotype: PMID 16571627]
- Dvl2 acts causally upstream of or within positive regulation of protein tyrosine kinase activity [genetic interaction: PMID 19920076]
- Dvl2 acts causally upstream of or within heart morphogenesis [genetic interaction: PMID 19008950]
- Dvl2 acts in canonical Wnt signaling pathway (occurs in trunk somite) [mutant phenotype: PMID 19008950]
- Dvl2 acts causally upstream of or within cochlea morphogenesis [genetic interaction: PMID 16116426, PMID 19008950]
- Dvl2 acts causally upstream of or within convergent extension involved in organogenesis [genetic interaction: PMID 16116426]
- Dvl2 acts causally upstream of or within neural tube closure [mutant phenotype: PMID 12421720]
- Dvl2 acts causally upstream of or within Wnt signaling pathway, planar cell polarity pathway (part of neural tube closure; occurs in neural tube) [genetic interaction, mutant phenotype: PMID 16571627]
- Dvl2 acts causally upstream of or within heart development [mutant phenotype: PMID 12464179]
- Dvl2 acts in canonical Wnt signaling pathway [direct assay, genetic interaction: PMID 10409711, PMID 18606138, PMID 8887313]
- Dvl2 acts in canonical Wnt signaling pathway (occurs in limb) [mutant phenotype: PMID 19008950]
- Dvl2 acts causally upstream of or within Wnt signaling pathway, planar cell polarity pathway (occurs in organ of Corti; occurs in auditory hair cell) [genetic interaction: PMID 16116426]
- Dvl2 acts causally upstream of or within intracellular protein localization (primary input Axin1) [direct assay: PMID 17606995]
- Dvl2 acts causally upstream of or within heart development (results in development of outflow tract) [mutant phenotype: PMID 12421720]
- Dvl2 has protein binding; input Src [physical interaction: PMID 19920076]
- Dvl2 has protein binding; input Ctdnep1 [physical interaction: PMID 23469192]
- Dvl2 has protein domain specific binding; input Axin1 [physical interaction: PMID 15579909]
Other statements:
- Dvl2 (located in apical part of cell (part of stomach; part of epithelial cell)) [direct assay: PMID 19300477]
- Dvl2 (located in cell cortex) [sequence orthology: PMID 10330403]
- Dvl2 (located in clathrin-coated vesicle (part of 4-8 cell stage embryo)) [direct assay: PMID 17005174]
- Dvl2 (located in cytoplasm) [direct assay: PMID 17606995]
- Dvl2 (located in cytoplasm) [direct assay: PMID 23580654]
- Dvl2 (located in cytoplasm) [sequence orthology: PMID 10330403]
- Dvl2 (located in cytoplasm) [sequence orthology: PMID 23209302]
- Dvl2 (located in cytoplasmic vesicle) [sequence orthology: PMID 23209302]
- Dvl2 (located in lateral plasma membrane (part of cochlear inner hair cell; part of cochlea)) [direct assay: PMID 23533177]
- Dvl2 (located in plasma membrane (part of embryo)) [direct assay: PMID 17005174]
- Dvl2 (located in plasma membrane (part of neurecto-epithelial cell; part of neural tube)) [direct assay: PMID 16571627]
- Dvl2 (located in plasma membrane (part of organ of Corti; part of auditory hair cell)) [direct assay: PMID 16116426]
- Dvl2 (located in plasma membrane) [genetic interaction: PMID 17606995]